Organism: Homo sapiens

Regulation collected from pathway and interaction resources:
1. E2F4 (Transcription factor E2F4) regulates transcription of [this gene product] [HTRIdb; PMID 17531812]
2. Transcription factors without a cited paper, each regulates transcription of [this gene product]: STAT1 [KEGG, PAZAR, DoRothEA confidence A]

Intercellular roles and location: intracellular

Target: ZNF12
Identifier: P17014
Protein name: Zinc finger protein 12